A drug

Properties:
  Component: Phenytoin, Phenobarbital

Efficacy:
  Antiepileptic

Metabolism:
  Enzyme: CYP2C9; CYP2C19

Interactions:
  CYP induction: CYP3A, CYP2B6
  Transporter induction: ABCB1

Class:
  Neuropsychiatric agent
  DG03199  Antiepileptic agent
  Metabolizing enzyme substrate
  DG01642  CYP2C9 substrate
  DG01639  CYP2C19 substrate
  Metabolizing enzyme inducer
  DG02891  CYP2B6 inducer
  DG02853  CYP3A/CYP3A4 inducer
  Transporter inducer
  DG01893  ABCB1 inducer

The drug described above: Phenytoin and phenobarbital
KEGG drug D07583
Also called: Aleviatin with phenobarbital (TN)

Classification:
  Anatomical Therapeutic Chemical (ATC) classification > N NERVOUS SYSTEM > N03 ANTIEPILEPTICS > N03A ANTIEPILEPTICS > N03AB Hydantoin derivatives > N03AB52 Phenytoin, combinations
  Therapeutic category of drugs in Japan > 1  Agents affecting nervous system and sensory organs > 11  Agents affecting central nervous system > 113  Antiepileptics > 1139  Others
  Drug groups > Neuropsychiatric agent > DG03199  Antiepileptic agent
  Drug groups > Metabolizing enzyme substrate > DG01642  CYP2C9 substrate
  Drug groups > Metabolizing enzyme substrate > DG01639  CYP2C19 substrate
  Drug groups > Metabolizing enzyme inducer > DG02891  CYP2B6 inducer
  Drug groups > Metabolizing enzyme inducer > DG02853  CYP3A/CYP3A4 inducer
  Drug groups > Transporter inducer > DG01893  ABCB1 inducer
  Drug classes > Neuropsychiatric agent > DG03199  Antiepileptic agent
  Drug metabolizing enzymes and transporters [br08309.html] > Drug metabolizing enzymes
  Drug metabolizing enzymes and transporters [br08309.html] > Drug transporters

Comment:
  Phenytoin is metabolized by CYP2C9 with some contribution from CYP2C19, and it is an inducer of CYP3A, CYP2B6 and P-gp.
  Phenobarbital is an inducer of CYP3A.
  Therapeutic category: 1139
  ATC code: N03AB52
  Product: D07583<JP>

Cross-references:
  PubChem: 96024446
